Transcription factor: FOXA1 (forkhead box A1)
Species: Homo sapiens
Database: HTRIdb
Content: experimentally verified transcription factor binding to human genes, grouped by technique and paper

Chromatin Immunoprecipitation coupled with deep sequencing, PMID 21878914 (814):
TARBP1, KLF3, ROBO1, SLC1A5, PIK3IP1, MAFB, METTL18, FAM120B, MCM7, LHX2, CERT1, TUBD1, IL1R1, ABCC1, PAQR8, PXYLP1, MRPS23, ZNF217, EFNA1, OSGIN1, CBLB, BTBD3, BTG1, PTP4A2, C1QTNF6,
CDYL, TFF3, TOR1AIP1, CRISPLD2, CCN5, CCM2L, CPE, NFRKB, PPP3CA, SLC2A1, ZNF436, TH, KLF6, LIPH, DSP, GTPBP3, UBE2E2, RMND5A, KYNU, KCNK1, GLG1, VSTM2L, BICRAL, MYB, STX16,
PRPS1, HSPG2, FAM86C1P, RHOF, THSD1, FAM117A, CTSL, CSK, MREG, TMTC2, AHRR, TCF7L1, MYO5C, KLHDC2, WSB2, AKAP1, MICAL2, PUS1, NFKBIZ, PDZK1, OSBPL2, WDR20, SRPK2, ACP6, MYO1E,
MICU1, VAV2, CACNA1B, LHFPL2, PXDN, RBMS1, ZMYND8, WDR43, BPGM, XRCC3, SCCPDH, HOMEZ, FRMD6, YLPM1, WDR7, ANKS1A, CLMP, LDLRAD4, MORF4L1, FUT8, RAB11FIP4, MOAP1, CAT, MYH10, MATN2,
RSL1D1, SLIT2, WWC3, MCCC1, HIPK1, SLX4IP, STPG1, SERPINA3, P3H4, CCN2, SLC25A45, IFT20, WDR89, FOXN3, TMPRSS3, LY6H, BDKRB1, SLC35D2, MTUS1, PUDP, MYO5B, CFL2, PRDM4, CRY1, NR3C1,
ESYT2, CLMB, FCHO2, IQGAP1, MAP4K3, FKBP4, ASCC1, NRBP1, CITED2, VPS54, SLC26A11, COPG2, ARHGAP12, TXNIP, UBP1, IRF8, MEIS2, SRGAP1, TAFAZZIN, ZNF281, TUBA3D, CEACAM6, TXNRD1, TCAIM, SDK1,
DHCR7, MRPL1, TCAF1, EPS15L1, GRTP1, EDN2, SSBP2, GASK1B, RET, HES1, POLE2, FRAT1, KCNK5, TXNDC16, PAK2, ABLIM3, DNM3, MAP2, H2AC6, FAM110B, NIPSNAP2, MFHAS1, TSC22D3, TRRAP, PALS1,
KRT13, IRF2BPL, CTSV, GEMIN5, LNX1, GPC4, TTLL11, TAB2, DHX34, ERBB2, PKP4, TP53INP1, DUSP11, BMF, NAB2, GAREM1, MARF1, PACSIN2, PDLIM5, ATP6V1C2, GBE1, FAM114A1, APP, LIMA1, MBOAT1,
IGFBP4, PNPLA8, MED29, BCAR3, LTBP1, RUSC2, GINS2, CPNE4, NANOS3, ARHGAP35, RBM5, MALAT1, DET1, TRIM25, TMEM45B, BCKDHB, RASSF3, ENTREP1, RNF19A, ZBTB4, SLC9A2, ZNF786, FBXO33, SIGLEC15, CLU,
MARCKS, JDP2, WIPI1, EFNB2, WRN, PITX3, CSTA, GPR160, GAPVD1, MMACHC, GINS3, ZNF367, PLAC1, GOLPH3L, AXIN1, PDLIM1, ATP2B1, DUSP10, SGPL1, P2RY2, SORT1, TTC7B, ID1, ZKSCAN1, PCED1B,
EPPK1, PGM5, PLPP3, MPST, SGMS1, COQ2, ELOVL7, PPIF, SEMA3C, ACOT4, VTCN1, FOXC1, S100A10, SPPL2A, GALNT11, KCTD3, ZNF703, GADD45G, PTDSS2, NADSYN1, DNAJC12, ARFGAP3, TPST1, HSPB8, KIFBP,
SPAG1, RNF19B, PAM, RALBP1, TRAFD1, FUBP3, GATA6, FUT4, UBIAD1, ABCC5, PTBP3, YPEL3, PIK3CB, MID2, USP32, KCTD21, DTL, TOB1, SIDT1, EIF2AK1, EAPP, MRPL14, SERINC3, LAMC1, PRM1,
GALNT12, USP3, CAMK1D, RIN2, TMEM164, FBXW11, PTPN3, CETN3, PSD3, PIK3C2B, XRCC2, CFAP206, GNB1L, TPD52L1, DOK7, KNG1, CABLES1, NBR1, TMEM120B, SAP130, CEMIP2, RAPGEFL1, ATRIP, ARHGEF3, RSBN1,
LMBR1, GNB1, IMPA1, RANBP9, CMTM7, MASTL, RAD21, SNX30, MYADM, EPB41L2, MAPK10, CGN, SLC2A10, ATG12, SLCO5A1, NRIP1, TLE1, PTPN4, BPTF, EEIG1, BCL9L, DNPEP, CUEDC1, GAB2, ANKRD2,
MYO1B, PISD, PINX1, BLVRB, PPL, PHACTR2, FCRLB, SH3BP5, SESN1, PODXL2, ENPP1, ARL6IP5, RCL1, TMEM140, EDN1, USP31, PCOLCE2, UVRAG, CAPN5, PALLD, PAN3, PPP1R15B, KCNJ3, DUSP5, KLC1,
CREBBP, PCMTD2, NCOA2, TMEM60, SULT2B1, PICALM, FAM110C, CA12, TRIM24, NUBPL, WDR74, GATA3, LMTK3, GOLPH3, CGGBP1, ATP2A3, CNOT6, GRHL2, FOXJ3, CDK19, PRELID3A, NELL2, PJA2, GNPTAB, HBA1,
SETBP1, SERPINF1, ST8SIA4, KIAA0319L, DLL1, EPHB3, RUBCNL, COBL, AMMECR1L, GREB1, CBX4, ERRFI1, YPEL2, GRB14, EPN3, CTR9, TGFB2, SYNGR1, RNF13, PLEKHA2, HHAT, BAMBI, APCDD1, FXYD6, CRIM1,
SMTNL2, VEGFC, CBFA2T2, DNAJB1, ZC3H7A, FOXA3, RALB, ASB13, STAT1, EPS8, SLC35E1, KLF5, DEPTOR, SCNN1B, SNAP29, SIAH2, PAPSS1, PLEC, ACOX3, BCL6, CAB39, POLR1G, CORO2A, PCDHA1, DDX10,
ME1, RERG, KRT19, LSM14A, NBEA, ZNF322P1, ANKH, LAMA5, SLAMF9, ELF3, CDK6, LNPEP, STAT4, SRI, SMYD3, ANKRD16, N4BP3, SPIRE1, LHX4, SH3RF1, LRP8, SLC29A1, MEGF9, COBLL1, SH2B3,
LRSAM1, AKNA, VPS9D1, XPO7, NHERF1, COP1, TRIM37, OAS3, VXN, CTNND2, RAB22A, BRI3BP, ZDHHC7, RIBC2, CYFIP2, TGM2, LIN7A, LRP10, TC2N, MCRIP2, FTO, MYLIP, PLS1, DOP1B, PGLYRP2,
EID2, FAM222A, PARN, NXT1, KAZN, SLC25A24, SLC39A10, PLEKHA7, HIP1, PLEKHA5, PPARG, ZC3H12A, STXBP5, KCNK6, NUDT4, APPL2, FNBP1, NPNT, PRR5, PDPK1, BCL2L1, INPP5A, AMOTL2, SESTD1, FCHO1,
ARSD, PGR, RIOK1, GNL3, ZSWIM5, CRYBB2, RNF149, RAPGEF1, COL5A1, PMP22, AMIGO2, STC2, LRP11, RNF144B, ZNF239, COL18A1, TFAP2A, TP53BP2, TFAP4, IL32, LAMP2, ACSL3, CDH3, CLSTN2, ITGB6,
SUSD6, TIFA, MALL, PSCA, RASA4, CEACAM5, HBP1, TPM4, CNOT8, ORC3, BACE1, TUFT1, ARNT, PLXDC2, MARK2, SYTL5, DEPDC1B, ZNRF3, ELF2, MAP3K9, CTNND1, ANXA4, AKTIP, CYP24A1, CELSR2,
WRAP73, EFCAB14, EFHD1, SCARB2, MYO6, EEF1E1, PTPRT, CERK, CDH26, TBC1D9, NRP1, CRACDL, SSBP3, RAB31, TTC8, ARHGEF5, PPP1R15A, WASHC3, HTATSF1, ANXA3, SGCE, NRARP, LGALS8, WDFY1, SCHIP1,
ZFP36L2, SLC22A5, FBXO8, GRB7, SOX9, PLOD2, ANKRA2, PCP4, EIF4B, CYFIP1, PRSS23, LARP6, NCBP3, UBTD1, PAFAH1B1, TANK, SFXN2, AGR3, SLC12A8, CLPX, AP1B1, SLC31A2, CCDC83, TIMP2, ADGRD1,
CRADD, SLC7A5, SCRN1, CBFA2T3, DPY19L3, RCAN3, TSKU, ANKRD50, MAN2A1, EFEMP1, SPP2, ATOSA, A4GALT, ZNF516, ESRP1, TGFBI, HEATR5A, ANK3, KDM4A, SMG7, PTPRJ, CCDC6, CENPS, SEMA3B, CYP27A1,
CAST, PRKCI, FOXA1, TPK1, HDAC11, LYN, IGFBP3, NTN4, MISP, TRIM16, TNS3, TTC16, KDM5B, ZC3HAV1, SMURF1, CD55, OTX1, ZFAND3, MAP3K5, SEMA3F, TANC2, RHOD, LYPD3, SLCO4A1, HERPUD1,
KIF3B, UBE2H, SERPINE2, CHAF1B, BASP1, SCAF8, SYBU, MIDEAS, MLXIPL, PSMG3-AS1, PDCD6P1, RNF43, MYO18A, OSR2, CHST15, EXT1, FOXQ1, MORF4, MRPS28, KIAA1549, PPP1R3C, XBP1, COL4A2, FAM107B, NHSL3,
DCP1B, SNAP23, SLC47A1, DGKD, GNS, ZHX2, UGCG, PCSK2, HOXA5, ERMP1, SMAD3, HEY2, PLAC8, RFLNB, CLN8, PIM1, ADAR, NTHL1, SMS, MAPK14, MANEAL, TMEM131L, CHCHD6, PDSS2, TMEM150C,
ELOVL2, RNF169, SUSD1, HOXC10, PIGP, HK2, VGLL4, SGK3, TFF1, ZBTB43, SASH1, YWHAZ, RRP1, SHROOM2, NCOA3, SUCLG2, CALCR, SEPHS2, CHMP3, BMP4, LRBA, SH3BGR, PRKCH, RAP1GAP2, LITAF,
HIBADH, CISH, HEBP2, SMAD7, RAB4A, FIRRM, SH3BP4, NEDD9, SLC19A1, RHBDF2, BIK, AMZ1, ARSG, PKP1, MAB21L4, TCF7L2, TIPARP, SUMF1, WDR81, IRX5, NR1D2, SLC11A2, ST3GAL1, PKIB, TNFAIP8,
GABBR2, FOS, USP40, SELL, FBN2, WEE1, CCNG2, WASHC5, RARA, ATP9A, UBN1, CLDN5, SYT12, CDH1, MAL2, ENC1, GPNMB, AOPEP, HERC3, BTG2, ISG20, LRRC42, C1D, HP1BP3, AFAP1L2,
SLC17A5, OAT, CITED4, TSPYL4, RPL38, HMCN1, PDSS1, VMP1, STX3, CRKL, EPB41L5, SOCS2, TRAM2, RND3

Chromatin Immunoprecipitation, PMID 19074951 (1):
- CEBPA (CCAAT enhancer binding protein alpha)

Chromatin Immunoprecipitation, PMID 19340300 (1):
CDKN2A

Chromatin Immunoprecipitation, PMID 19486887 (1):
- HSPA1A (heat shock protein family A (Hsp70) member 1A)

Chromatin Immunoprecipitation, PMID 20736324 (1):
UGT2B15

Electrophoretic Mobility Shift Assay, PMID 16331276 (1):
IFI27

Electrophoretic Mobility Shift Assay, PMID 19127412 (1):
BCL2

Electrophoretic Mobility Shift Assay, PMID 20628005 (1):
- UGT2B17 (UDP glucuronosyltransferase family 2 member B17)
